Type: complex
Organism: Homo sapiens

Curated causal relations that act on it:
Oxytocin (Oxytocin-neurophysin 1 proprotein) up-regulates [this complex] (indirect).
  Evidence (PMID 33536967; Homo sapiens): OT inhibits corticotropin-releasing factor (CRF) mRNA expression at the hypothalamus, resulting in antistress and anti-anxiety effects  It has been demonstrated that the inhibitory effect of OT on CRF mRNA expression is not a direct one on CRF neurons. GABAergic neurons are present in the surroundings of the PVN (peri-PVN). These GABA-projecting neurons into the PVN inhibits CRF expression via GABAA receptors

DGC (complex: DTNB, DMD, LAMA2, NOS1, CAV3, SGCG, SNTA1, SNTB2, SNTB1, DAG1, SGCB, SGCA, SGCD, SNTG1, SNTG2, DTNA) up-regulates the quantity of [this complex] by binding.
  Evidence (PMID 22626542; Homo sapiens, neuron, glial cell): In brain, the DGC is involved in the organisation of GABA(A) receptors (GABA(A)Rs) and aquaporin-4 (AQP4)-containing protein complexes in neurons and glia, respectively. DGC-like complexes function in the postsynaptic clustering and stabilisation of GABAARs in a subset of inhibitory GABAergic synapses.

diazepam (chemical) up-regulates the activity of [this complex] by chemical activation.
  Evidence (PMID 18790874; Homo sapiens, central nervous system; brain): The traditional BZ site agonists (GABA-enhancing CNS depressants such as diazepam) are active on the GABAA-Rs containing a gamma2 subunit (Pritchett et al., 1989), a beta subunit, and one of the alpha subunits, alpha1, 2, 3, or 5.

gamma-aminobutyric acid (small molecule) up-regulates the activity of [this complex] by chemical activation.
  Evidence (PMID 18790874; Homo sapiens; brain): Gamma-Aminobutyric acid (GABA1), the major inhibitory neurotransmitter in the brain, exerts its action via ionotropic GABAA and metabotropic GABAB receptors. GABAA receptors (GABAA-Rs) are the major inhibitory receptors in the central nervous system (CNS).

hydrogencarbonate (small molecule) up-regulates the activity of [this complex] by chemical activation.
  Evidence (PMID 26136660; Homo sapiens, neuron): The raise in the intracellular bicarbonate concentration may augment the depolarizing efflux of bicarbonate upon activation of GABAA receptors; however, both transporters also extrude chloride and thereby increase the gradient for a hyperpolarizing chloride current.

GABRA3 (Gamma-aminobutyric acid receptor subunit alpha-3) is a component of [this complex].
  Evidence (PMID 18790874; Homo sapiens, central nervous system; brain, See table 3 for identified complexes): The assembly of GABAA-R as heteropentamers produces complex subtype heterogeneity in structure, which is the major determinant of their pharmacological profile. Evidence is greatly in favor of a pentameric receptor and most GABAA-R subtypes are formed from two copies of a single alpha, two copies of a single beta, and one copy of another subunit, such as gamma, delta, or epsilon.

GABRB1 (Gamma-aminobutyric acid receptor subunit beta-1) is a component of [this complex].
  Evidence (PMID 18790874; Homo sapiens, central nervous system; brain, See table 3 for identified complexes): The assembly of GABAA-R as heteropentamers produces complex subtype heterogeneity in structure, which is the major determinant of their pharmacological profile. Evidence is greatly in favor of a pentameric receptor and most GABAA-R subtypes are formed from two copies of a single alpha, two copies of a single beta, and one copy of another subunit, such as gamma, delta, or epsilon.

GABRG2 (Gamma-aminobutyric acid receptor subunit gamma-2) is a component of [this complex].
  Evidence (PMID 18790874; Homo sapiens, central nervous system; brain, See table 3 for identified complexes): The assembly of GABAA-R as heteropentamers produces complex subtype heterogeneity in structure, which is the major determinant of their pharmacological profile. Evidence is greatly in favor of a pentameric receptor and most GABAA-R subtypes are formed from two copies of a single alpha, two copies of a single beta, and one copy of another subunit, such as gamma, delta, or epsilon.

Regulated entity: GABA-A (a3-b1-g2) receptor
Identifier: SIGNOR-C332
Members: GABRB1, GABRG2, GABRA3